Organism: Homo sapiens
Source: DisGeNet, disease

Members (4):
- CDK4, CDK6, CDKN2A, PPM1D

Category: Mesencephalic Neoplasms